Relations of Homo sapiens SLC13A2 in Comparative Toxicogenomics Database, through Pathway Commons
Pathway Commons computed the links between genes from records about chemicals. Many just mean that two genes share a chemical or a treatment in the cited papers.

SLC13A2 changes the state of CCL2 [PMID 12826022, 27021274]; GLUD1 [PMID 12826022, 14625697]; MUC5AC [PMID 12826022, 22566028]; PTK2 [PMID 12826022, 16624386]; TF [PMID 1375080, 12826022]; VEGFA [PMID 12826022, 22154009].
SLC13A2 is affected by 17beta-estradiol [PMID 22574217]; CGP 52608 [PMID 28238834]; Lithium [PMID 12826022]; N-(p-amylcinnamoyl)anthranilic acid; Vanadium [PMID 19000753]; aflatoxin B1 [PMID 27153756]; benzo[a]pyrene [PMID 20127859, 32234424]; benzo[e]pyrene [PMID 30157460]; hydroquinone O-beta-D-glucopyranoside [PMID 17103032]; methapyrilene [PMID 30157460]; nickel atom [PMID 25583101]; valproic acid [PMID 29154799].
SLC13A2 is in a complex with RORA.